pyrimidine deoxyribonucleotides dephosphorylation in Acinetobacter baylyi ADP1
Subsystem of OptFlux repository model iAbaylyiV4, a genome-scale metabolic model of Acinetobacter baylyi ADP1. It holds 1 reaction and 1 gene.
The model file names no subsystems; reactions are grouped by the subsystem or pathway that their identifiers have in BiGG, VMH, KEGG or MetaCyc, so a group may be only a fragment of its pathway.

- dctp + h2o => pyrophosphate + dcmp in the cytosol. dctp pyrophosphatase, encoded by mazG.